polysaccharide biosynthesis/export protein VpsN
KEGG ortholog K20988
Symbol: vpsN

[Pathways]
* Biofilm formation - Vibrio cholerae (map05111)

[Functional classification]
* KEGG Orthology (KO) > Brite Hierarchies > Protein families: signaling and cellular processes > Transporters
* Transporters > Other transporters > Pores ion channels

[Cross-references]
* COG: COG1596
* TC: 1.B.18

[References]
* Guvener ZT and McCarter LL. Multiple regulators control capsular polysaccharide production in Vibrio parahaemolyticus. J Bacteriol 185:5431-41 (2003) PMID:12949095
* Fong JC et al. Role of Vibrio polysaccharide (vps) genes in VPS production, biofilm formation and Vibrio cholerae pathogenesis. Microbiology 156:2757-69 (2010) PMID:20466768
